Casini2022 - genome scale metabolic model (iMTD22IC) of Methanothermobacter thermautotrophicus Delta H (BioModels MODEL2211290001): Biomass (other)
Organism: Methanothermobacter thermautotrophicus str. Delta H
2 reactions and 2 genes.

1. PdaD: arginine decarboxylase, EC 4.1.1.19
   L-Arginine + Intracellular proton, H+_c <=> Agmatine, (4-Aminobutyl) guanidine + CO2  (cytosol)
   Genes: ISG35_04090

2. SepB: Agmatinase, Agmatine amidinohydrolase, Agmatine ureohydrolase, EC 3.5.3.11
   Agmatine, (4-Aminobutyl) guanidine + H2O => Putrescine, 1,4-Butanediamine, 1,4-Diaminobutane, Tetramethylenediamine, Butane-1,4-diamine + Urea, Carbamide  (cytosol)
   Genes: ISG35_04080

Genes: ISG35_04090, ISG35_04080